MTF1 activates gene expression

Organism: Homo sapiens
Source: Reactome R-HSA-5660489

The MTF1:zinc complex in the nucleus binds Metal Response Elements (MREs), DNA containing the core consensus sequence 5'-TGCRCNC-3', and activates or represses transcription depending on the context of the MRE (reviewed in Laity and Andrews 2007, Jackson et al. 2008, Gunther et al. 2012, Grzywacz et al. 2015). The 6 zinc fingers of each MTF1 monomer have different affinities for zinc and evidence from the mouse homolog indicates that different concentrations of zinc, and hence different metal loads in MTF1, activate different subsets of target genes (Wang et al. 2004, Dong et al. 2015). Genes activated by MTF1 include those encoding metallothioneins, zinc transporters, and stress-response proteins (Hardyman et al. 2016).
Evidence (PubMed): 19021537, 17462582, 26336656, 22289350, 15318811, 26824222, 25405524

Part of: Response to metal ions

Steps in order:

Step 1. MTF1 dimer:12Zn2+ binds SNCB gene (beta-synuclein)
Reaction: MTF1 dimer:12Zn2+ + SNCB gene => MTF1 dimer:12Zn2+:SNCB gene
Location: nucleoplasm
The MTF1:zinc complex binds a metal response element in the promoter of the beta-synuclein (SNCB) gene and activates transcription in response to zinc (McHugh et al. 2011).
Where:
  MTF1 dimer:12Zn2+ = complex of 2 MTF1:6Zn2+
  MTF1:6Zn2+ = complex of MTF1, 6 Zn2+
  MTF1 dimer:12Zn2+:SNCB gene = complex of MTF1 dimer:12Zn2+, SNCB gene
Evidence (PubMed): 21386983
Leads to: step 2

Step 2. Expression of SNCB
Reaction: SNCB gene [nucleoplasm] => SNCB [cytosol]
Activators (+): MTF1 dimer:12Zn2+:SNCB gene [nucleoplasm]
The SNCB (beta-synuclein) gene is transcribed to yield mRNA which is translated to yield protein (Lavedan et al. 1998). Transcription of SNCB is up-regulated by copper via a metal response binding element in the 5' promoter that binds MTF1 (McHugh et al. 2011).
Evidence (PubMed): 9806846, 21386983

Step 3. MTF1 dimer:12Zn2+ binds CSRP1 gene
Reaction: CSRP1 gene + MTF1 dimer:12Zn2+ => MTF1 dimer:12Zn2+:CSRP1 gene
Location: nucleoplasm
As inferred from the mouse homolog, the promoter of the CSRP1 gene contains 3 consensus metal response elements, at least one of which binds MTF1. Expression of CSRP1 is activated by cadmium via MTF1.
Where:
  MTF1 dimer:12Zn2+:CSRP1 gene = complex of CSRP1 gene, MTF1 dimer:12Zn2+
Leads to: step 4

Step 4. Expression of CSRP1
Reaction: CSRP1 gene => CSRP1
Location: nucleoplasm
Activators (+): MTF1 dimer:12Zn2+:CSRP1 gene
The CSRP1 gene is transcribed to yield mRNA which is translated to yield protein. Expression of CSRP1 is activated by zinc via MTF1 (Hardyman et al. 2016). As inferred from the mouse homolog, expression of CSRP1 is activated by cadmium via MTF1.
As inferred from mouse homologs, MTF1 binds and activates the CSRP1 promoter (Wimmer et al. 2005).
Evidence (PubMed): 1374386, 26824222

Members (3): CSRP1, MTF1, SNCB